Class: enzyme

Ligands:
compound 4e [PMID: 35546685] (inhibitor, inhibition; pIC50 6.0; human; PMID 35546685)
doramapimod (inhibitor, inhibition; pIC50 7.5; human; PMID 22014550)

Target: mitogen-activated protein kinase 12
Family: p38 subfamily
Genes: human MAPK12; mouse Mapk12; rat Mapk12